Relations of Homo sapiens PIK3R5 in Comparative Toxicogenomics Database, through Pathway Commons
Gene-to-gene relations here were derived automatically, often by joining two papers through a shared chemical. They need not mean that one gene acts on the other.

PIK3R5 has its expression controlled by NOG [PMID 27188386]; PSME4 [PMID 32368861].
PIK3R5 is affected by Aflatoxin B2 alpha [PMID 30157460]; CGP 52608 [PMID 28238834]; Copper [PMID 25167922]; N(alpha)-methyl-L-tryptophan [PMID 31054353]; Zinc deficiency [PMID 19071009]; aflatoxin B1 [PMID 30157460]; all-trans-retinoic acid [PMID 33167477]; benzene [PMID 15929907]; benzo[a]pyrene [PMID 26314263, 27901495, 30157460]; benzo[e]pyrene [PMID 30157460]; bisphenol A [PMID 31601247]; calcitriol [PMID 26485663]; dorsomorphin [PMID 27188386]; entinostat [PMID 26272509]; fulvestrant [PMID 31601247]; mercury dibromide [PMID 26272509, 27188386]; methapyrilene [PMID 30157460]; methyl methanesulfonate [PMID 23649840]; nickel atom [PMID 25583101]; ochratoxin A [PMID 26314263]; organoselenium compound [PMID 25167922]; ozone [PMID 35430440]; phenylmercury acetate [PMID 26272509, 27188386]; propanal [PMID 26079696]; testosterone [PMID 33359661].
PIK3R5 is affected by valproic acid [PMID 24383497, 28001369, 29154799].
PIK3R5 is in a complex with RORA.